microRNA 302
KEGG ortholog K17186
Symbol: MIR302

Functional classification
- KEGG Orthology (KO) > Brite Hierarchies > Protein families: signaling and cellular processes > Exosome
- KEGG Orthology (KO) > Brite Hierarchies > RNA family > Non-coding RNAs
- Exosome > Exosomal RNA > Exosomal RNA of lung cancer cells
- Non-coding RNAs > Other eukaryotic RNA > Micro RNA

Genes in model organisms
- Homo sapiens (human): MIR302C
- Mus musculus (house mouse): Mir302c

References
- Leivonen SK et al. Protein lysate microarray analysis to identify microRNAs regulating estrogen receptor signaling in breast cancer cell lines. Oncogene 28:3926-36 (2009) PMID:19684618
